Organism: Agrobacterium tumefaciens str. C58 (Cereon)
Source: RegPrecise 3
Regulator type: Transcription factor
Size: 1 genes in 1 operons
Method: comparative genomics reconstruction; positions are relative to the first gene's start codon

Regulated operons:
Operon COG697
  Site: AACCGTACTGC-(8)-CCATAACAGTT-(6)-TATTGTATCGT at -106 (score 13.3)
  COG697 (Atu0234): Permease of the drug/metabolite transporter (DMT) superfamily, COG697(RhaT)

Regulon: SMb20039 regulon
Regulator family: GntR/MocR
Regulator locus tag: Atu0235
Regulog: SMb20039 - Rhizobiales
